13-cis-12-(3'-carboxyphenyl)retinoic acid
Homo sapiens, Comparative Toxicogenomics Database, MeSH C078415

Interactions in context:
- 13-cis-12-(3'-carboxyphenyl)retinoic acid binds to and results in decreased activity of PLA2G2A protein (PMID 7814386)
